Curated chemical-gene interactions, Comparative Toxicogenomics Database
Organism: Mus musculus

Interactions in context:
- ABCB1A protein results in increased export of the compound (PMID 20410605)
- palmatine inhibits the reaction [ABCB1A protein results in increased export of the compound] (PMID 20410605)

Effects on cell and tissue processes:
- [bis(4-nitrophenyl)phosphate results in decreased chlorinated hydrocarbon catabolic process] which results in decreased hydrolysis of the compound, in Microsomes, Liver (PMID 28647665)
- [Loperamide results in decreased chlorinated hydrocarbon catabolic process] which results in decreased hydrolysis of the compound, in Microsomes, Liver (PMID 28647665)
- [Berberine results in increased xenobiotic detoxification by transmembrane export across the plasma membrane] which results in increased export of the compound, in Melanocytes, Cell Line, Tumor (PMID 20410605)
- [coptisine results in increased xenobiotic detoxification by transmembrane export across the plasma membrane] which results in increased export of the compound, in Melanocytes, Cell Line, Tumor (PMID 20410605)

Compound: Fluorescent Dyes (MeSH D005456)
